A KEGG ortholog group

## Functional classification
- KEGG Orthology (KO) > Not Included in Pathway or Brite > Unclassified: genetic information processing > Viral proteins

This ortholog is Jahgtovirus DNA helicase.
KEGG ortholog K26882
